Oridonin regulates signaling pathway related to inflammation
Therapeutic Potential of Oridonin and Its Analogs: From Anticancer and Antiinflammation to Neuroprotection. Jimin Xu, et al. Molecules. 2018 Feb;23(2):474. PMC6017549, F6
